RHEA:75263: C-glycoside oxidase

Enzyme classification: EC 1.1.3.50, C-glycoside oxidase
Equation: isovitexin + O2 = 3''-dehydroisovitexin + H2O2
Participants:
- isovitexin [isovitexin-7-olate]: CHEBI:58447; formula C21H19O10, charge -1; SMILES O=c1cc(-c2ccc(O)cc2)oc2cc([O-])c([C@@H]3O[C@H](CO)[C@@H](O)[C@H](O)[C@H]3O)c(O)c12
- O2 [dioxygen]: CHEBI:15379; formula O2, charge 0; SMILES O=O
- 3''-dehydroisovitexin [3''-dehydroisovitexin(1−)]: CHEBI:194219; formula C21H17O10, charge -1; SMILES O=C1[C@@H](O)[C@H](c2c([O-])cc3oc(-c4ccc(O)cc4)cc(=O)c3c2O)O[C@H](CO)[C@H]1O
- H2O2 [hydrogen peroxide]: CHEBI:16240; formula H2O2, charge 0; SMILES OO
Reaction SMILES (left to right): O=C1C=C(C2=CC=C(O)C=C2)OC2=C1C(O)=C([C@@H]1O[C@H](CO)[C@@H](O)[C@H](O)[C@H]1O)C([O-])=C2.O=O>>O=C1C=C(C2=CC=C(O)C=C2)OC2=C1C(O)=C([C@@H]1O[C@H](CO)[C@@H](O)C(=O)[C@H]1O)C([O-])=C2.[H]OO[H]
Status: approved, chemically balanced.
Cross-references: MetaCyc RXN-23818

Enzymes curated in Swiss-Prot (2 proteins, 2 organisms):
- Arthrobacter globiformis (strain ATCC 8010 / DSM 20124 / JCM 1332 / NBRC 12137 / NCIMB 8907 / NRRL B-2979 / 168): carA, C-glycoside 3-oxidase (H0QPM2; experimental; PMID:34583991)
- Microbacterium sp: carA, C-glycoside 3-oxidase (P0DXE4; experimental; PMID:34583991)

Literature: PMID:34583991
